MNXR171469: reaction in the MetaNetX namespace

Reaction: (S)-methylmalonyl-CoA (MNXM1107904) + NADP(+) (MNXM5) = acryloyl-CoA (MNXM1364005) + CO2 (MNXM13) + NADPH (MNXM738702)
Mass and charge balanced.

The same reaction in each source database:
- Rhea 60252: (S)-methylmalonyl-CoA + NADP(+) = acryloyl-CoA + CO2 + NADPH
